tetramethylammonium--corrinoid protein Co-methyltransferase
Rhea reaction RHEA:59856

Enzyme classification: EC 2.1.1.252, tetramethylammonium--corrinoid protein Co-methyltransferase
Equation: tetramethylammonium + Co(I)-[tetramethylammonium-specific corrinoid protein] + H(+) = methyl-Co(III)-[tetramethylammonium-specific corrinoid protein] + trimethylamine
Left side:
- tetramethylammonium: CHEBI:46020; formula C4H12N, charge 1; SMILES C[N+](C)(C)C
- Co(I)-[tetramethylammonium-specific corrinoid protein]: GENERIC:15462; reactive part Co(+) (CHEBI:85033)
- H(+) [hydron]: CHEBI:15378; formula H, charge 1; SMILES [H+]
Right side:
- methyl-Co(III)-[tetramethylammonium-specific corrinoid protein]: GENERIC:15463; reactive part methyl-Co(III) (CHEBI:85035)
- trimethylamine [trimethylammonium]: CHEBI:58389; formula C3H10N, charge 1; SMILES C[NH+](C)C
Reaction SMILES (left to right): C[N+](C)(C)C.[Co+].[H+]>>C[Co+2].C[NH+](C)C
Status: approved, chemically balanced.
Cross-references: MetaCyc RXN-8132; KEGG R10017
Comment: As the precise nature of the corrinoid is not known, it has not been included in the reactive part of the [tetramethylammonium-specific corrinoid protein] macromolecule.

Literature: PMID:9732435
